Regulator: GRIN1
Type: protein
Organism: Homo sapiens
Identifier: Q05586
Protein name: Glutamate receptor ionotropic, NMDA 1

Targets:
GRIN1 is a component of NMDA receptor_2A (complex). PMID 12871085
GRIN1 is a component of NMDA receptor_2B (complex). PMID 12871085
GRIN1 is a component of NMDA receptor_2C (complex). PMID 12871085
GRIN1 is a component of NMDA receptor_2D (complex). PMID 12871085